Type: microRNA
Organism: Homo sapiens

Targets:
[this microRNA] represses the expression of GPRC5A by post transcriptional regulation. PMID 24984703

Regulator: hsa-miR-103a-3p
Identifier: URS0000476BE1_9606